cadmium sulfate
Anas platyrhynchos, Comparative Toxicogenomics Database, MeSH C037123

Cadmium sulfate results in increased expression of mRNA:
- BAK1, BAX, CASP1, CASP3, CYCS, GSDMA, GSDME, IL18, IL1B, NEK7, NLRP3, PTEN, PYCARD (PMID 35112695)

Cadmium sulfate results in increased expression of protein:
- GSDMD, IL18, IL1B, NLRP3, PTEN, PYCARD (PMID 35112695)

Cadmium sulfate results in increased activity of protein:
- ALPL, GOT1, GPT (PMID 35112695)

Cadmium sulfate results in decreased expression of mRNA:
- BCL2 (PMID 35112695)

Cadmium sulfate results in increased cleavage of protein:
- CASP1 (PMID 35112695)

Interactions in context:
- ammonium molybdate promotes the reaction [cadmium sulfate results in increased activity of ALPL protein] (PMID 35112695)
- 3-methyladenine promotes the reaction [[cadmium sulfate results in increased abundance of Cadmium] which results in increased expression of BAK1 mRNA] (PMID 32836151)
- Acetylcysteine inhibits the reaction [[cadmium sulfate results in increased abundance of Cadmium] which results in increased expression of BAK1 mRNA] (PMID 31419506)
- ammonium molybdate promotes the reaction [cadmium sulfate results in increased expression of BAK1 mRNA] (PMID 35112695)
- cadmium sulfate promotes the reaction [ammonium molybdate results in increased expression of BAK1 mRNA] (PMID 35112695)
- [cadmium sulfate results in increased abundance of Cadmium] which results in increased expression of BAK1 mRNA (PMID 31419506, 32836151)
- 3-methyladenine promotes the reaction [[cadmium sulfate results in increased abundance of Cadmium] which results in increased expression of BAX mRNA] (PMID 32836151)
- ammonium molybdate promotes the reaction [cadmium sulfate results in increased expression of BAX mRNA] (PMID 35112695)
- cadmium sulfate promotes the reaction [ammonium molybdate results in increased expression of BAX mRNA] (PMID 35112695)
- [cadmium sulfate results in increased abundance of Cadmium] which results in increased expression of BAX mRNA (PMID 31419506, 32836151)
- 3-methyladenine promotes the reaction [[cadmium sulfate results in increased abundance of Cadmium] which results in decreased expression of BCL2 mRNA] (PMID 32836151)
- Acetylcysteine inhibits the reaction [[cadmium sulfate results in increased abundance of Cadmium] which results in decreased expression of BCL2 mRNA] (PMID 31419506)
- cadmium sulfate promotes the reaction [ammonium molybdate results in increased expression of BCL2 mRNA] (PMID 35112695)
- [cadmium sulfate results in increased abundance of Cadmium] which results in decreased expression of BCL2 mRNA (PMID 31419506, 32836151)
- [cadmium sulfate results in increased abundance of Cadmium] which results in increased expression of BECN1 mRNA (PMID 32836151)
- ammonium molybdate promotes the reaction [cadmium sulfate results in increased cleavage of CASP1 protein] (PMID 35112695)
- ammonium molybdate promotes the reaction [cadmium sulfate results in increased expression of CASP1 mRNA] (PMID 35112695)
- cadmium sulfate promotes the reaction [ammonium molybdate results in increased cleavage of CASP1 protein] (PMID 35112695)
- 3-methyladenine promotes the reaction [[cadmium sulfate results in increased abundance of Cadmium] which results in increased expression of and results in increased cleavage of CASP3 protein] (PMID 32836151)
- 3-methyladenine promotes the reaction [[cadmium sulfate results in increased abundance of Cadmium] which results in increased expression of CASP3 mRNA] (PMID 32836151)
- Acetylcysteine inhibits the reaction [[cadmium sulfate results in increased abundance of Cadmium] which results in increased expression of CASP3 mRNA] (PMID 31419506)
- ammonium molybdate promotes the reaction [cadmium sulfate results in increased expression of and results in increased cleavage of CASP3 protein] (PMID 35112695)
- ammonium molybdate promotes the reaction [cadmium sulfate results in increased expression of CASP3 mRNA] (PMID 35112695)
- cadmium sulfate promotes the reaction [ammonium molybdate results in increased expression of and results in increased cleavage of CASP3 protein] (PMID 35112695)
- cadmium sulfate promotes the reaction [ammonium molybdate results in increased expression of CASP3 mRNA] (PMID 35112695)
- [cadmium sulfate results in increased abundance of Cadmium] which results in increased expression of and results in increased cleavage of CASP3 protein (PMID 32836151)
- [cadmium sulfate results in increased abundance of Cadmium] which results in increased expression of CASP3 mRNA (PMID 31419506, 32836151)
- cadmium sulfate results in increased expression of and results in increased cleavage of CASP3 protein (PMID 35112695)
- Acetylcysteine inhibits the reaction [[cadmium sulfate results in increased abundance of Cadmium] which results in decreased activity of CAT protein] (PMID 31419506)
- [ammonium molybdate co-treated with cadmium sulfate] affects the activity of CAT protein (PMID 26105546)
- [cadmium sulfate results in increased abundance of Cadmium] which results in decreased activity of CAT protein (PMID 31419506)
- [ammonium molybdate co-treated with cadmium sulfate] affects the expression of CP mRNA (PMID 26105546)
- 3-methyladenine promotes the reaction [[cadmium sulfate results in increased abundance of Cadmium] which results in increased expression of CYCS mRNA] (PMID 32836151)
- ammonium molybdate promotes the reaction [cadmium sulfate results in decreased expression of CYCS mRNA] (PMID 35112695)
- ammonium molybdate promotes the reaction [cadmium sulfate results in increased expression of CYCS mRNA] (PMID 35112695)
- cadmium sulfate promotes the reaction [ammonium molybdate results in increased expression of CYCS mRNA] (PMID 35112695)
- [cadmium sulfate results in increased abundance of Cadmium] which results in increased expression of CYCS mRNA (PMID 32836151)
- ammonium molybdate promotes the reaction [cadmium sulfate results in increased activity of GOT1 protein] (PMID 35112695)
- ammonium molybdate promotes the reaction [cadmium sulfate results in increased activity of GPT protein] (PMID 35112695)
- ammonium molybdate promotes the reaction [cadmium sulfate results in increased expression of GSDMA mRNA] (PMID 35112695)
- ammonium molybdate promotes the reaction [cadmium sulfate results in increased expression of GSDMD protein] (PMID 35112695)
- cadmium sulfate promotes the reaction [ammonium molybdate results in increased expression of GSDMD protein] (PMID 35112695)
- ammonium molybdate promotes the reaction [cadmium sulfate results in increased expression of GSDME mRNA] (PMID 35112695)
- ammonium molybdate promotes the reaction [cadmium sulfate results in increased expression of IL18 mRNA] (PMID 35112695)
- ammonium molybdate promotes the reaction [cadmium sulfate results in increased expression of IL1B mRNA] (PMID 35112695)
- ammonium molybdate promotes the reaction [cadmium sulfate results in increased expression of IL1B protein] (PMID 35112695)
- [cadmium sulfate results in increased abundance of Cadmium] which affects the expression of MAP1LC3A mRNA (PMID 32836151)
- 3-methyladenine inhibits the reaction [[cadmium sulfate results in increased abundance of Cadmium] which results in increased localization of and results in increased lipidation of MAP1LC3B protein] (PMID 32836151)
- [cadmium sulfate results in increased abundance of Cadmium] which results in increased expression of MAP1LC3B mRNA (PMID 32836151)
- [cadmium sulfate results in increased abundance of Cadmium] which results in increased localization of and results in increased lipidation of MAP1LC3B protein (PMID 32836151)
- [cadmium sulfate results in increased abundance of Cadmium] which results in decreased expression of MTOR mRNA (PMID 32836151)
- ammonium molybdate promotes the reaction [cadmium sulfate results in increased expression of NEK7 mRNA] (PMID 35112695)
- ammonium molybdate promotes the reaction [cadmium sulfate results in increased expression of NLRP3 mRNA] (PMID 35112695)
- cadmium sulfate promotes the reaction [ammonium molybdate results in increased expression of NLRP3 protein] (PMID 35112695)
- ammonium molybdate promotes the reaction [cadmium sulfate results in increased expression of PTEN mRNA] (PMID 35112695)
- ammonium molybdate promotes the reaction [cadmium sulfate results in increased expression of PTEN protein] (PMID 35112695)
- cadmium sulfate promotes the reaction [ammonium molybdate results in increased expression of PTEN mRNA] (PMID 35112695)
- cadmium sulfate promotes the reaction [ammonium molybdate results in increased expression of PTEN protein] (PMID 35112695)
- ammonium molybdate promotes the reaction [cadmium sulfate results in increased expression of PYCARD mRNA] (PMID 35112695)
- ammonium molybdate promotes the reaction [cadmium sulfate results in increased expression of PYCARD protein] (PMID 35112695)
- 3-methyladenine inhibits the reaction [[cadmium sulfate results in increased abundance of Cadmium] which results in decreased expression of SQSTM1 protein] (PMID 32836151)
- [cadmium sulfate results in increased abundance of Cadmium] which results in decreased expression of SQSTM1 mRNA (PMID 32836151)
- [cadmium sulfate results in increased abundance of Cadmium] which results in decreased expression of SQSTM1 protein (PMID 32836151)
- [ammonium molybdate co-treated with cadmium sulfate] affects the activity of XDH protein (PMID 26105546)

Effects on cell and tissue processes:
- Acetylcysteine inhibits the reaction [[cadmium sulfate results in increased abundance of Cadmium] which results in increased apoptotic chromosome condensation], in Kidney Tubules, Epithelial Cells, Cells, Cultured, Cell Nucleus (PMID 31419506)
- [cadmium sulfate results in increased abundance of Cadmium] which results in increased apoptotic chromosome condensation, in Kidney Tubules, Epithelial Cells, Cells, Cultured, Cell Nucleus (PMID 31419506)
- Acetylcysteine inhibits the reaction [[cadmium sulfate results in increased abundance of Cadmium] which results in increased apoptotic process], in Kidney Tubules, Epithelial Cells, Cells, Cultured (PMID 31419506)
- [cadmium sulfate results in increased abundance of Cadmium] which results in increased apoptotic process, in Kidney Tubules, Epithelial Cells, Cells, Cultured (PMID 31419506)
- Acetylcysteine inhibits the reaction [[cadmium sulfate results in increased abundance of Cadmium] which results in decreased calcium-dependent ATPase activity], in Kidney Tubules, Epithelial Cells, Cells, Cultured (PMID 31419506)
- [cadmium sulfate results in increased abundance of Cadmium] which results in decreased calcium-dependent ATPase activity, in Kidney Tubules, Epithelial Cells, Cells, Cultured (PMID 31419506)
- Acetylcysteine inhibits the reaction [[cadmium sulfate results in increased abundance of Cadmium] which affects cellular calcium ion homeostasis], in Kidney Tubules, Epithelial Cells, Cells, Cultured, Intracellular Space (PMID 31419506)
- [cadmium sulfate results in increased abundance of Cadmium] which affects cellular calcium ion homeostasis, in Kidney Tubules, Epithelial Cells, Cells, Cultured, Intracellular Space (PMID 31419506)
- Acetylcysteine inhibits the reaction [[cadmium sulfate results in increased abundance of Cadmium] which results in decreased cellular metabolic process], in Kidney Tubules, Epithelial Cells, Cells, Cultured (PMID 31419506)
- [cadmium sulfate results in increased abundance of Cadmium] which results in decreased cellular metabolic process, in Kidney Tubules, Epithelial Cells, Cells, Cultured (PMID 31419506)
- [cadmium sulfate results in increased abundance of Cadmium] which results in decreased glutathione biosynthetic process, in Kidney Tubules, Epithelial Cells, Cells, Cultured (PMID 31419506)
- Acetylcysteine inhibits the reaction [[cadmium sulfate results in increased abundance of Cadmium] which results in decreased glutathione peroxidase activity], in Kidney Tubules, Epithelial Cells, Cells, Cultured, Cytoplasm (PMID 31419506)
- [cadmium sulfate results in increased abundance of Cadmium] which results in decreased glutathione peroxidase activity, in Kidney Tubules, Epithelial Cells, Cells, Cultured, Cytoplasm (PMID 31419506)
- Acetylcysteine inhibits the reaction [[cadmium sulfate results in increased abundance of Cadmium] which results in increased intracellular pH reduction], in Kidney Tubules, Epithelial Cells, Cells, Cultured, Intracellular Space (PMID 31419506)
- [cadmium sulfate results in increased abundance of Cadmium] which results in increased intracellular pH reduction, in Kidney Tubules, Epithelial Cells, Cells, Cultured, Intracellular Space (PMID 31419506)
- Acetylcysteine inhibits the reaction [[cadmium sulfate results in increased abundance of Cadmium] which results in increased lactate dehydrogenase activity], in Kidney Tubules, Epithelial Cells, Cells, Cultured, Extracellular Space (PMID 31419506)
- [cadmium sulfate results in increased abundance of Cadmium] which results in increased lactate dehydrogenase activity, in Kidney Tubules, Epithelial Cells, Cells, Cultured, Extracellular Space (PMID 31419506)
- Acetylcysteine inhibits the reaction [[[cadmium sulfate results in increased abundance of Cadmium] which results in increased lipid catabolic process] which results in increased abundance of Malondialdehyde], in Kidney Tubules, Epithelial Cells, Cells, Cultured, Cytoplasm (PMID 31419506)
- [ammonium molybdate co-treated with cadmium sulfate] affects lipid catabolic process, in Testis (PMID 26105546)
- [cadmium sulfate results in increased abundance of Cadmium] which results in increased lipid catabolic process, in Kidney Tubules, Epithelial Cells, Cells, Cultured, Cytoplasm (PMID 31419506)
- [[cadmium sulfate results in increased abundance of Cadmium] which results in increased lipid catabolic process] which results in increased abundance of Malondialdehyde, in Kidney Tubules, Epithelial Cells, Cells, Cultured, Cytoplasm (PMID 31419506)
- 3-methyladenine promotes the reaction [[cadmium sulfate results in increased abundance of Cadmium] which results in increased negative regulation of mitochondrial membrane potential], in Kidney, Kidney Tubules, Epithelial Cells, Cells, Cultured (PMID 32836151)
- [cadmium sulfate results in increased abundance of Cadmium] which results in increased negative regulation of mitochondrial membrane potential, in Kidney, Kidney Tubules, Epithelial Cells, Cells, Cultured (PMID 32836151)
- Acetylcysteine inhibits the reaction [[cadmium sulfate results in increased abundance of Cadmium] which results in increased nucleus disassembly], in Kidney Tubules, Epithelial Cells, Cells, Cultured, Cell Nucleus (PMID 31419506)
- [cadmium sulfate results in increased abundance of Cadmium] which results in decreased nucleus disassembly, in Kidney Tubules, Epithelial Cells, Cells, Cultured, Cell Nucleus (PMID 31419506)
- 3-methyladenine promotes the reaction [[cadmium sulfate results in increased abundance of Cadmium] which results in increased positive regulation of apoptotic process], in Kidney, Kidney Tubules, Epithelial Cells, Cells, Cultured (PMID 32836151)
- [cadmium sulfate co-treated with ammonium molybdate] results in increased positive regulation of apoptotic process, in Liver (PMID 35112695)
- [cadmium sulfate results in increased abundance of Cadmium] which results in increased positive regulation of apoptotic process, in Kidney, Kidney Tubules, Epithelial Cells, Cells, Cultured (PMID 32836151)
- 3-methyladenine inhibits the reaction [[cadmium sulfate results in increased abundance of Cadmium] which results in increased positive regulation of autophagy], in Kidney, Kidney Tubules, Epithelial Cells, Cells, Cultured (PMID 32836151)
- [cadmium sulfate results in increased abundance of Cadmium] which results in increased positive regulation of autophagy, in Kidney, Kidney Tubules, Epithelial Cells, Cells, Cultured (PMID 32836151)
- [cadmium sulfate co-treated with ammonium molybdate] results in increased positive regulation of pyroptosis, in Liver (PMID 35112695)
- Acetylcysteine inhibits the reaction [[cadmium sulfate results in increased abundance of Cadmium] which results in decreased P-type sodium:potassium-exchanging transporter activity], in Kidney Tubules, Epithelial Cells, Cells, Cultured (PMID 31419506)
- [cadmium sulfate results in increased abundance of Cadmium] which results in decreased P-type sodium:potassium-exchanging transporter activity, in Kidney Tubules, Epithelial Cells, Cells, Cultured (PMID 31419506)
- Acetylcysteine inhibits the reaction [[cadmium sulfate results in increased abundance of Cadmium] which results in increased reactive oxygen species biosynthetic process], in Kidney Tubules, Epithelial Cells, Cells, Cultured (PMID 31419506)
- Acetylcysteine inhibits the reaction [[[cadmium sulfate results in increased abundance of Cadmium] which results in increased reactive oxygen species biosynthetic process] which results in increased abundance of Hydrogen Peroxide], in Kidney Tubules, Epithelial Cells, Cells, Cultured (PMID 31419506)
- [cadmium sulfate results in increased abundance of Cadmium] which results in increased reactive oxygen species biosynthetic process, in Kidney Tubules, Epithelial Cells, Cells, Cultured (PMID 31419506)
- [[cadmium sulfate results in increased abundance of Cadmium] which results in increased reactive oxygen species biosynthetic process] which results in increased abundance of Hydrogen Peroxide, in Kidney Tubules, Epithelial Cells, Cells, Cultured (PMID 31419506)
- Acetylcysteine inhibits the reaction [[cadmium sulfate results in increased abundance of Cadmium] which affects regulation of mitochondrial membrane potential], in Kidney Tubules, Epithelial Cells, Cells, Cultured, Mitochondrial Membranes (PMID 31419506)
- [cadmium sulfate results in increased abundance of Cadmium] which affects regulation of mitochondrial membrane potential, in Kidney Tubules, Epithelial Cells, Cells, Cultured, Mitochondrial Membranes (PMID 31419506)
- Acetylcysteine inhibits the reaction [[cadmium sulfate results in increased abundance of Cadmium] which results in decreased superoxide dismutase activity], in Kidney Tubules, Epithelial Cells, Cells, Cultured, Cytoplasm (PMID 31419506)
- [cadmium sulfate results in increased abundance of Cadmium] which results in decreased superoxide dismutase activity, in Kidney Tubules, Epithelial Cells, Cells, Cultured, Cytoplasm (PMID 31419506)
